Pathway: Carotenoid biosynthesis
Organism: Gibberella fujikuroi (strain CBS 195.34 / IMI 58289 / NRRL A-6831) (Bakanae and foot rot disease fungus) (Fusarium fujikuroi)

Class: Carotenoid biosynthesis

Member: Phytoene desaturase, gene carB, UniProt S0EPU6, EC 1.3.99.-
  15-cis-phytoene + A => all-trans-phytofluene + AH2 [RHEA:30603] PMID:19645721
  all-trans-phytofluene + A => all-trans-zeta-carotene + AH2 [RHEA:30607] PMID:19645721
  all-trans-zeta-carotene + A => all-trans-neurosporene + AH2 [RHEA:30611] PMID:19645721
  all-trans-neurosporene + A => all-trans-lycopene + AH2 [RHEA:30623] PMID:19645721
  Cofactors: NAD(+)
  Location: Membrane; Single-pass membrane protein
  Function: Phytoene desaturase; part of the car gene cluster that mediates the biosynthesis of neurosporaxanthin, a carboxylic apocarotenoid acting as an essential protective pigments and leading to orange pigmentation (PubMed:10905351, PubMed:12172798, PubMed:19645721). Converts phytoene into lycopene via the intermediates phytofluene, zeta-carotene and neurosporene; and further desaturates gamma-carotene into torulene (PubMed:10905351, PubMed:12172798, PubMed:19645721). Neurosporaxanthin is synthesized from geranyl-geranyl pyrophosphate (GGPP) through several enzymatic activities. Phytoene synthase activity performed by the bifunctional enzyme carAR first produces phytoene from geranyl-geranyl pyrophosphate (GGPP). The phytoene dehydrogenase carB then introduces 4 desaturations to lead to lycopene which is substrate of the carotene cyclase activity of carAR that leads to the production of gamma-carotene. CarB then performs a 5th desaturation reaction to yield torulene. Torulene is the substrate of the dioxidase carT that breaks the molecule, removing five carbon atoms to yield beta-apo-4'-carotenal, whereas the aldehyde dehydrogenase carD mediates the last step by converting beta-apo-4'-carotenal into neurosporaxanthin (Probable).
  Evidence for the pathway: experimental (PMID:12172798)
Member: Torulene dioxygenase, gene carT, UniProt S0E9A6, EC 1.13.11.59
  torulene + O2 => 4'-apo-beta-carotenal + 3-methyl-2-butenal [RHEA:31519] PMID:17493127
  Cofactors: Fe(2+)
  Location: Cytoplasm, cytosol
  Evidence for the pathway: experimental (PMID:17493127)
Member: Carotenoid dioxygenase carX, gene carX, UniProt S0ENQ2, EC 1.13.11.63
  all-trans-beta-carotene + O2 => 2 all-trans-retinal [RHEA:32887] PMID:17293483
  Cofactors: Fe(2+)
  Evidence for the pathway: experimental (PMID:16049681, PMID:17293483)
